bisphenol A (part 8 of 8)
Ovis aries, Comparative Toxicogenomics Database, MeSH C006780

- Chloroquine promotes the reaction [[bisphenol A affects ATP metabolic process] which results in decreased abundance of Adenosine Triphosphate], in Trophoblasts, Cells, Cultured, Mitochondria (PMID 36841186)
- Sirolimus inhibits the reaction [[bisphenol A affects ATP metabolic process] which results in decreased abundance of Adenosine Triphosphate], in Trophoblasts, Cells, Cultured, Mitochondria (PMID 36841186)
- Tunicamycin promotes the reaction [[bisphenol A affects ATP metabolic process] which results in decreased abundance of Adenosine Triphosphate], in Trophoblasts, Cells, Cultured, Mitochondria (PMID 37691111)
- bisphenol A results in increased cell death, in Granulosa Cells (PMID 32092037)
- neohesperidin inhibits the reaction [bisphenol A results in decreased cell migration], in Umbilical Cord, Mesenchymal Stem Cells, Cells, Cultured (PMID 39083871)
- bisphenol A results in decreased cell population proliferation, in Granulosa Cells (PMID 32092037)
- 4-phenylbutyric acid inhibits the reaction [bisphenol A results in decreased cellular metabolic process], in Trophoblasts, Cells, Cultured (PMID 37691111)
- bisphenol A results in decreased cellular metabolic process, in Trophoblasts, Cells, Cultured (PMID 37691111)
- neohesperidin inhibits the reaction [bisphenol A results in decreased cellular metabolic process], in Umbilical Cord, Mesenchymal Stem Cells, Cells, Cultured (PMID 39083871)
- Tunicamycin promotes the reaction [bisphenol A results in decreased cellular metabolic process], in Trophoblasts, Cells, Cultured (PMID 37691111)
- 4-phenylbutyric acid inhibits the reaction [bisphenol A results in decreased cytochrome-c oxidase activity], in Trophoblasts, Cells, Cultured, Mitochondria (PMID 37691111)
- bisphenol A results in decreased cytochrome-c oxidase activity, in Placenta, Mitochondria (PMID 36841186, 37691111)
- bisphenol A results in decreased cytochrome-c oxidase activity, in Trophoblasts, Cells, Cultured, Mitochondria (PMID 36841186, 37691111)
- Chloroquine promotes the reaction [bisphenol A results in decreased cytochrome-c oxidase activity], in Trophoblasts, Cells, Cultured, Mitochondria (PMID 36841186)
- Sirolimus inhibits the reaction [bisphenol A results in decreased cytochrome-c oxidase activity], in Trophoblasts, Cells, Cultured, Mitochondria (PMID 36841186)
- Tunicamycin promotes the reaction [bisphenol A results in decreased cytochrome-c oxidase activity], in Trophoblasts, Cells, Cultured, Mitochondria (PMID 37691111)
- bisphenol A results in increased detection of oxidative stress, in Placenta (PMID 36841186)
- bisphenol A results in increased detection of oxidative stress, in Trophoblasts, Cells, Cultured (PMID 36841186)
- [bisphenol A results in increased detection of oxidative stress] which results in increased abundance of Malondialdehyde, in Placenta (PMID 36841186)
- [bisphenol A results in increased detection of oxidative stress] which results in increased abundance of Malondialdehyde, in Trophoblasts, Cells, Cultured (PMID 36841186)
- Chloroquine promotes the reaction [[bisphenol A results in increased detection of oxidative stress] which results in increased abundance of Malondialdehyde], in Trophoblasts, Cells, Cultured (PMID 36841186)
- Sirolimus inhibits the reaction [[bisphenol A results in increased detection of oxidative stress] which results in increased abundance of Malondialdehyde], in Trophoblasts, Cells, Cultured (PMID 36841186)
- bisphenol A results in increased estradiol secretion, in Granulosa Cells (PMID 32092037)
- 4-phenylbutyric acid inhibits the reaction [[bisphenol A affects estrogen metabolic process] which results in increased abundance of Estradiol], in Trophoblasts, Cells, Cultured (PMID 37691111)
- bisphenol A affects estrogen metabolic process, in Placenta (PMID 37691111)
- bisphenol A affects estrogen metabolic process, in Trophoblasts, Cells, Cultured (PMID 37691111)
- [bisphenol A affects estrogen metabolic process] which results in increased abundance of Estradiol, in Placenta (PMID 37691111)
- [bisphenol A affects estrogen metabolic process] which results in increased abundance of Estradiol, in Trophoblasts, Cells, Cultured (PMID 37691111)
- Tunicamycin promotes the reaction [[bisphenol A affects estrogen metabolic process] which results in increased abundance of Estradiol], in Trophoblasts, Cells, Cultured (PMID 37691111)
- bisphenol A results in increased fat cell differentiation, in Fetus, Adipocytes, Cells, Cultured (PMID 28938450)
- 4-phenylbutyric acid inhibits the reaction [bisphenol A results in decreased glutathione peroxidase activity], in Trophoblasts, Cells, Cultured (PMID 37691111)
- bisphenol A results in decreased glutathione peroxidase activity, in Placenta (PMID 36841186, 37691111)
- bisphenol A results in decreased glutathione peroxidase activity, in Trophoblasts, Cells, Cultured (PMID 36841186, 37691111)
- Chloroquine promotes the reaction [bisphenol A results in decreased glutathione peroxidase activity], in Trophoblasts, Cells, Cultured (PMID 36841186)
- Sirolimus inhibits the reaction [bisphenol A results in decreased glutathione peroxidase activity], in Trophoblasts, Cells, Cultured (PMID 36841186)
- Tunicamycin promotes the reaction [bisphenol A results in decreased glutathione peroxidase activity], in Trophoblasts, Cells, Cultured (PMID 37691111)
- bisphenol A results in increased lipid catabolic process, in Liver (PMID 30853570)
- bisphenol A results in increased lipid catabolic process, in Intra-Abdominal Fat (PMID 30853570)
- bisphenol A results in increased lipid catabolic process, in Quadriceps Muscle (PMID 30853570)
- 4-phenylbutyric acid inhibits the reaction [[bisphenol A results in increased lipid oxidation] which results in increased abundance of Malondialdehyde], in Trophoblasts, Cells, Cultured (PMID 37691111)
- bisphenol A affects lipid oxidation, in Placenta (PMID 37691111)
- [bisphenol A affects lipid oxidation] which results in increased abundance of Malondialdehyde, in Placenta (PMID 37691111)
- bisphenol A results in increased lipid oxidation, in Trophoblasts, Cells, Cultured (PMID 37691111)
- [bisphenol A results in increased lipid oxidation] which results in increased abundance of Malondialdehyde, in Trophoblasts, Cells, Cultured (PMID 37691111)
- Tunicamycin promotes the reaction [[bisphenol A results in increased lipid oxidation] which results in increased abundance of Malondialdehyde], in Trophoblasts, Cells, Cultured (PMID 37691111)
- bisphenol A affects myotube differentiation, in Muscle Fibers, Skeletal, Myoblasts, Skeletal (PMID 31501865)
- bisphenol A results in decreased myotube differentiation, in Umbilical Cord, Mesenchymal Stem Cells, Cells, Cultured (PMID 39083871)
- [bisphenol A results in decreased myotube differentiation] which results in decreased expression of and results in decreased phosphorylation of AKT1 protein, in Umbilical Cord, Mesenchymal Stem Cells, Cells, Cultured (PMID 39083871)
- [bisphenol A results in decreased myotube differentiation] which results in decreased expression of and results in decreased phosphorylation of IGF1R protein, in Umbilical Cord, Mesenchymal Stem Cells, Cells, Cultured (PMID 39083871)
- [bisphenol A results in decreased myotube differentiation] which results in decreased expression of and results in decreased phosphorylation of RHOA protein, in Umbilical Cord, Mesenchymal Stem Cells, Cells, Cultured (PMID 39083871)
- [bisphenol A results in decreased myotube differentiation] which results in decreased expression of DES mRNA, in Umbilical Cord, Mesenchymal Stem Cells, Cells, Cultured (PMID 39083871)
- [bisphenol A results in decreased myotube differentiation] which results in decreased expression of MYF5 mRNA, in Umbilical Cord, Mesenchymal Stem Cells, Cells, Cultured (PMID 39083871)
- [bisphenol A results in decreased myotube differentiation] which results in decreased expression of MYH1 mRNA, in Umbilical Cord, Mesenchymal Stem Cells, Cells, Cultured (PMID 39083871)
- [bisphenol A results in decreased myotube differentiation] which results in decreased expression of MYH1 protein, in Umbilical Cord, Mesenchymal Stem Cells, Cells, Cultured (PMID 39083871)
- [bisphenol A results in decreased myotube differentiation] which results in decreased expression of MYOD1 protein, in Umbilical Cord, Mesenchymal Stem Cells, Cells, Cultured (PMID 39083871)
- [bisphenol A results in decreased myotube differentiation] which results in decreased expression of MYOG mRNA, in Umbilical Cord, Mesenchymal Stem Cells, Cells, Cultured (PMID 39083871)
- [bisphenol A results in decreased myotube differentiation] which results in decreased expression of MYOG protein, in Umbilical Cord, Mesenchymal Stem Cells, Cells, Cultured (PMID 39083871)
- MK 2206 inhibits the reaction [[bisphenol A results in decreased myotube differentiation] which results in decreased expression of and results in decreased phosphorylation of AKT1 protein], in Umbilical Cord, Mesenchymal Stem Cells, Cells, Cultured (PMID 39083871)
- MK 2206 inhibits the reaction [[bisphenol A results in decreased myotube differentiation] which results in decreased expression of and results in decreased phosphorylation of IGF1R protein], in Umbilical Cord, Mesenchymal Stem Cells, Cells, Cultured (PMID 39083871)
- MK 2206 inhibits the reaction [[bisphenol A results in decreased myotube differentiation] which results in decreased expression of and results in decreased phosphorylation of RHOA protein], in Umbilical Cord, Mesenchymal Stem Cells, Cells, Cultured (PMID 39083871)
- neohesperidin inhibits the reaction [bisphenol A results in decreased myotube differentiation], in Umbilical Cord, Mesenchymal Stem Cells, Cells, Cultured (PMID 39083871)
- neohesperidin inhibits the reaction [[bisphenol A results in decreased myotube differentiation] which results in decreased expression of and results in decreased phosphorylation of AKT1 protein], in Umbilical Cord, Mesenchymal Stem Cells, Cells, Cultured (PMID 39083871)
- neohesperidin inhibits the reaction [[bisphenol A results in decreased myotube differentiation] which results in decreased expression of and results in decreased phosphorylation of IGF1R protein], in Umbilical Cord, Mesenchymal Stem Cells, Cells, Cultured (PMID 39083871)
- neohesperidin inhibits the reaction [[bisphenol A results in decreased myotube differentiation] which results in decreased expression of and results in decreased phosphorylation of RHOA protein], in Umbilical Cord, Mesenchymal Stem Cells, Cells, Cultured (PMID 39083871)
- neohesperidin inhibits the reaction [[bisphenol A results in decreased myotube differentiation] which results in decreased expression of DES mRNA], in Umbilical Cord, Mesenchymal Stem Cells, Cells, Cultured (PMID 39083871)
- neohesperidin inhibits the reaction [[bisphenol A results in decreased myotube differentiation] which results in decreased expression of MYF5 mRNA], in Umbilical Cord, Mesenchymal Stem Cells, Cells, Cultured (PMID 39083871)
- neohesperidin inhibits the reaction [[bisphenol A results in decreased myotube differentiation] which results in decreased expression of MYH1 mRNA], in Umbilical Cord, Mesenchymal Stem Cells, Cells, Cultured (PMID 39083871)
- neohesperidin inhibits the reaction [[bisphenol A results in decreased myotube differentiation] which results in decreased expression of MYH1 protein], in Umbilical Cord, Mesenchymal Stem Cells, Cells, Cultured (PMID 39083871)
- neohesperidin inhibits the reaction [[bisphenol A results in decreased myotube differentiation] which results in decreased expression of MYOD1 protein], in Umbilical Cord, Mesenchymal Stem Cells, Cells, Cultured (PMID 39083871)
- neohesperidin inhibits the reaction [[bisphenol A results in decreased myotube differentiation] which results in decreased expression of MYOG mRNA], in Umbilical Cord, Mesenchymal Stem Cells, Cells, Cultured (PMID 39083871)
- neohesperidin inhibits the reaction [[bisphenol A results in decreased myotube differentiation] which results in decreased expression of MYOG protein], in Umbilical Cord, Mesenchymal Stem Cells, Cells, Cultured (PMID 39083871)
- neohesperidin inhibits the reaction [picropodophyllin inhibits the reaction [[bisphenol A results in decreased myotube differentiation] which results in decreased expression of and results in decreased phosphorylation of AKT1 protein]], in Umbilical Cord, Mesenchymal Stem Cells, Cells, Cultured (PMID 39083871)
- neohesperidin inhibits the reaction [picropodophyllin inhibits the reaction [[bisphenol A results in decreased myotube differentiation] which results in decreased expression of and results in decreased phosphorylation of RHOA protein]], in Umbilical Cord, Mesenchymal Stem Cells, Cells, Cultured (PMID 39083871)
- neohesperidin promotes the reaction [MK 2206 inhibits the reaction [[bisphenol A results in decreased myotube differentiation] which results in decreased expression of and results in decreased phosphorylation of AKT1 protein]], in Umbilical Cord, Mesenchymal Stem Cells, Cells, Cultured (PMID 39083871)
- neohesperidin promotes the reaction [MK 2206 inhibits the reaction [[bisphenol A results in decreased myotube differentiation] which results in decreased expression of and results in decreased phosphorylation of IGF1R protein]], in Umbilical Cord, Mesenchymal Stem Cells, Cells, Cultured (PMID 39083871)
- neohesperidin promotes the reaction [MK 2206 inhibits the reaction [[bisphenol A results in decreased myotube differentiation] which results in decreased expression of and results in decreased phosphorylation of RHOA protein]], in Umbilical Cord, Mesenchymal Stem Cells, Cells, Cultured (PMID 39083871)
- neohesperidin promotes the reaction [picropodophyllin inhibits the reaction [[bisphenol A results in decreased myotube differentiation] which results in decreased expression of and results in decreased phosphorylation of IGF1R protein]], in Umbilical Cord, Mesenchymal Stem Cells, Cells, Cultured (PMID 39083871)
- picropodophyllin inhibits the reaction [[bisphenol A results in decreased myotube differentiation] which results in decreased expression of and results in decreased phosphorylation of AKT1 protein], in Umbilical Cord, Mesenchymal Stem Cells, Cells, Cultured (PMID 39083871)
- picropodophyllin inhibits the reaction [[bisphenol A results in decreased myotube differentiation] which results in decreased expression of and results in decreased phosphorylation of IGF1R protein], in Umbilical Cord, Mesenchymal Stem Cells, Cells, Cultured (PMID 39083871)
- picropodophyllin inhibits the reaction [[bisphenol A results in decreased myotube differentiation] which results in decreased expression of and results in decreased phosphorylation of RHOA protein], in Umbilical Cord, Mesenchymal Stem Cells, Cells, Cultured (PMID 39083871)
- 4-phenylbutyric acid inhibits the reaction [bisphenol A results in decreased NADH dehydrogenase (ubiquinone) activity], in Trophoblasts, Cells, Cultured, Mitochondria (PMID 37691111)
- bisphenol A results in decreased NADH dehydrogenase (ubiquinone) activity, in Placenta, Mitochondria (PMID 36841186, 37691111)
- bisphenol A results in decreased NADH dehydrogenase (ubiquinone) activity, in Trophoblasts, Cells, Cultured, Mitochondria (PMID 36841186, 37691111)
- Chloroquine promotes the reaction [bisphenol A results in decreased NADH dehydrogenase (ubiquinone) activity], in Trophoblasts, Cells, Cultured, Mitochondria (PMID 36841186)
- Sirolimus inhibits the reaction [bisphenol A results in decreased NADH dehydrogenase (ubiquinone) activity], in Trophoblasts, Cells, Cultured, Mitochondria (PMID 36841186)
- Tunicamycin promotes the reaction [bisphenol A results in decreased NADH dehydrogenase (ubiquinone) activity], in Trophoblasts, Cells, Cultured, Mitochondria (PMID 37691111)
- bisphenol A results in increased negative regulation of cell population proliferation, in Trophoblasts, Cell Line (PMID 29635046)
- bisphenol A inhibits the reaction [FSHB protein results in increased ovarian follicle development], in Ovary (PMID 25778539)
- bisphenol A affects ovulation cycle process, in Ovarian Follicle (PMID 24923655)
- bisphenol A promotes the reaction [[Biotin co-treated with Pantothenic Acid co-treated with INS protein co-treated with Dexamethasone co-treated with 1-Methyl-3-isobutylxanthine co-treated with Rosiglitazone] results in increased positive regulation of lipid storage], in Fetus, Intra-Abdominal Fat, Adipocytes (PMID 35504463)
- bisphenol A results in decreased positive regulation of organ growth, in Lung (PMID 27809950)
- bisphenol A results in decreased positive regulation of organ growth, in Adrenal Glands (PMID 27809950)
- bisphenol A results in decreased positive regulation of organ growth, in Kidney (PMID 27809950)
- bisphenol A results in increased positive regulation of skeletal muscle fiber development, in Muscle Fibers, Skeletal (PMID 31501865)
- bisphenol A results in increased positive regulation of spermidine biosynthetic process, in Trophoblasts, Cell Line (PMID 29635046)
- [bisphenol A results in increased positive regulation of spermidine biosynthetic process] which results in increased abundance of Spermidine, in Trophoblasts, Cell Line (PMID 29635046)
- 4-phenylbutyric acid inhibits the reaction [[bisphenol A affects progesterone metabolic process] which results in decreased abundance of Progesterone], in Trophoblasts, Cells, Cultured (PMID 37691111)
- bisphenol A affects progesterone metabolic process, in Placenta (PMID 37691111)
- bisphenol A affects progesterone metabolic process, in Trophoblasts, Cells, Cultured (PMID 37691111)
- [bisphenol A affects progesterone metabolic process] which results in decreased abundance of Progesterone, in Placenta (PMID 37691111)
- [bisphenol A affects progesterone metabolic process] which results in decreased abundance of Progesterone, in Trophoblasts, Cells, Cultured (PMID 37691111)
- Tunicamycin promotes the reaction [[bisphenol A affects progesterone metabolic process] which results in decreased abundance of Progesterone], in Trophoblasts, Cells, Cultured (PMID 37691111)
- 4-(6-bromo-1,3-benzodioxol-5-yl)-3a,4,5,9b-3H-cyclopenta(c)quinoline affects the reaction [[bisphenol A affects progesterone secretion] which results in decreased secretion of Progesterone], in Granulosa Cells, Cells, Cultured (PMID 36737804)
- bisphenol A affects progesterone secretion, in Granulosa Cells, Cells, Cultured (PMID 36737804)
- [bisphenol A affects progesterone secretion] which results in decreased secretion of Progesterone, in Granulosa Cells, Cells, Cultured (PMID 36737804)
- bisphenol A results in decreased progesterone secretion, in Granulosa Cells (PMID 32092037)
- bisphenol A results in increased protein oxidation, in Liver (PMID 30853570)
- bisphenol A results in increased protein oxidation, in Quadriceps Muscle (PMID 30853570)
- bisphenol A results in increased protein oxidation, in Placenta (PMID 31726260)
- bisphenol A results in increased putrescine biosynthetic process, in Trophoblasts, Cell Line (PMID 29635046)
- [bisphenol A results in increased putrescine biosynthetic process] which results in increased abundance of Putrescine, in Trophoblasts, Cell Line (PMID 29635046)
- 4-phenylbutyric acid inhibits the reaction [[bisphenol A affects reactive oxygen species metabolic process] which results in increased abundance of Reactive Oxygen Species], in Trophoblasts, Cells, Cultured, Mitochondria (PMID 37691111)
- bisphenol A affects reactive oxygen species metabolic process, in Placenta, Mitochondria (PMID 37691111)
- bisphenol A affects reactive oxygen species metabolic process, in Trophoblasts, Cells, Cultured, Mitochondria (PMID 36841186, 37691111)
- bisphenol A affects reactive oxygen species metabolic process, in Placenta (PMID 36841186)
- [bisphenol A affects reactive oxygen species metabolic process] which results in increased abundance of Reactive Oxygen Species, in Placenta, Mitochondria (PMID 37691111)
- [bisphenol A affects reactive oxygen species metabolic process] which results in increased abundance of Reactive Oxygen Species, in Trophoblasts, Cells, Cultured, Mitochondria (PMID 36841186, 37691111)
- [bisphenol A affects reactive oxygen species metabolic process] which results in increased abundance of Reactive Oxygen Species, in Placenta (PMID 36841186)
- Chloroquine promotes the reaction [[bisphenol A affects reactive oxygen species metabolic process] which results in increased abundance of Reactive Oxygen Species], in Trophoblasts, Cells, Cultured, Mitochondria (PMID 36841186)
- Sirolimus inhibits the reaction [[bisphenol A affects reactive oxygen species metabolic process] which results in increased abundance of Reactive Oxygen Species], in Trophoblasts, Cells, Cultured, Mitochondria (PMID 36841186)
- Tunicamycin promotes the reaction [[bisphenol A affects reactive oxygen species metabolic process] which results in increased abundance of Reactive Oxygen Species], in Trophoblasts, Cells, Cultured, Mitochondria (PMID 37691111)
- bisphenol A affects regulation of cell migration, in Trophoblasts, Cells, Cultured (PMID 30528428)
- 4-phenylbutyric acid inhibits the reaction [bisphenol A affects regulation of mitochondrial membrane potential], in Trophoblasts, Cells, Cultured, Mitochondria (PMID 37691111)
- bisphenol A affects regulation of mitochondrial membrane potential, in Placenta, Mitochondria (PMID 36841186, 37691111)
- bisphenol A affects regulation of mitochondrial membrane potential, in Trophoblasts, Cells, Cultured, Mitochondria (PMID 36841186, 37691111)
- Chloroquine promotes the reaction [bisphenol A affects regulation of mitochondrial membrane potential], in Trophoblasts, Cells, Cultured, Mitochondria (PMID 36841186)
- Sirolimus inhibits the reaction [bisphenol A affects regulation of mitochondrial membrane potential], in Trophoblasts, Cells, Cultured, Mitochondria (PMID 36841186)
- Tunicamycin promotes the reaction [bisphenol A affects regulation of mitochondrial membrane potential], in Trophoblasts, Cells, Cultured, Mitochondria (PMID 37691111)
- bisphenol A results in increased sequestering of triglyceride, in Placenta (PMID 31726260)
- bisphenol A results in increased spermine biosynthetic process, in Trophoblasts, Cell Line (PMID 29635046)
- [bisphenol A results in increased spermine biosynthetic process] which results in increased abundance of Spermine, in Trophoblasts, Cell Line (PMID 29635046)
- 4-phenylbutyric acid inhibits the reaction [bisphenol A results in decreased succinate dehydrogenase (ubiquinone) activity], in Trophoblasts, Cells, Cultured, Mitochondria (PMID 37691111)
- bisphenol A results in decreased succinate dehydrogenase (ubiquinone) activity, in Placenta, Mitochondria (PMID 36841186, 37691111)
- bisphenol A results in decreased succinate dehydrogenase (ubiquinone) activity, in Trophoblasts, Cells, Cultured, Mitochondria (PMID 36841186, 37691111)
- Chloroquine promotes the reaction [bisphenol A results in decreased succinate dehydrogenase (ubiquinone) activity], in Trophoblasts, Cells, Cultured, Mitochondria (PMID 36841186)
- Sirolimus inhibits the reaction [bisphenol A results in decreased succinate dehydrogenase (ubiquinone) activity], in Trophoblasts, Cells, Cultured, Mitochondria (PMID 36841186)
- Tunicamycin promotes the reaction [bisphenol A results in decreased succinate dehydrogenase (ubiquinone) activity], in Trophoblasts, Cells, Cultured, Mitochondria (PMID 37691111)
- 4-phenylbutyric acid inhibits the reaction [bisphenol A results in decreased superoxide dismutase activity], in Trophoblasts, Cells, Cultured (PMID 37691111)
- bisphenol A results in decreased superoxide dismutase activity, in Placenta (PMID 36841186, 37691111)
- bisphenol A results in decreased superoxide dismutase activity, in Trophoblasts, Cells, Cultured (PMID 36841186, 37691111)
- Chloroquine promotes the reaction [bisphenol A results in decreased superoxide dismutase activity], in Trophoblasts, Cells, Cultured (PMID 36841186)
- Sirolimus inhibits the reaction [bisphenol A results in decreased superoxide dismutase activity], in Trophoblasts, Cells, Cultured (PMID 36841186)
- Tunicamycin promotes the reaction [bisphenol A results in decreased superoxide dismutase activity], in Trophoblasts, Cells, Cultured (PMID 37691111)
- bisphenol A results in increased triglyceride biosynthetic process, in Liver (PMID 30853570)
- bisphenol A results in increased triglyceride biosynthetic process, in Quadriceps Muscle (PMID 30853570)
- 4-phenylbutyric acid inhibits the reaction [bisphenol A results in decreased ubiquinol-cytochrome-c reductase activity], in Trophoblasts, Cells, Cultured, Mitochondria (PMID 37691111)
- bisphenol A results in decreased ubiquinol-cytochrome-c reductase activity, in Placenta, Mitochondria (PMID 36841186, 37691111)
- bisphenol A results in decreased ubiquinol-cytochrome-c reductase activity, in Trophoblasts, Cells, Cultured, Mitochondria (PMID 36841186, 37691111)
- Chloroquine promotes the reaction [bisphenol A results in decreased ubiquinol-cytochrome-c reductase activity], in Trophoblasts, Cells, Cultured, Mitochondria (PMID 36841186)
- Sirolimus inhibits the reaction [bisphenol A results in decreased ubiquinol-cytochrome-c reductase activity], in Trophoblasts, Cells, Cultured, Mitochondria (PMID 36841186)
- Tunicamycin promotes the reaction [bisphenol A results in decreased ubiquinol-cytochrome-c reductase activity], in Trophoblasts, Cells, Cultured, Mitochondria (PMID 37691111)
- bisphenol A results in decreased wound healing, spreading of cells, in Umbilical Cord, Mesenchymal Stem Cells, Cells, Cultured (PMID 39083871)
- neohesperidin inhibits the reaction [bisphenol A results in decreased wound healing, spreading of cells], in Umbilical Cord, Mesenchymal Stem Cells, Cells, Cultured (PMID 39083871)
